A drug

## Properties
- Formula: C11H13F2N. HCl
- Exact mass: 233.0783
- Mol weight: 233.68

## Efficacy
- Antiparkinsonian, Monoamine oxidase B (MAO-B) inhibitor

## Targets
- MAOB

## Pathways of the targets
- Serotonergic synapse (hsa04726)
- Dopaminergic synapse (hsa04728)

## Class
- Neuropsychiatric agent
- DG01568  MAO inhibitor
- DG01512  Monoamine oxidase B inhibitor

The drug described above: Mofegiline hydrochloride (USAN)
KEGG drug D03733

## Classification
- Drug groups > Neuropsychiatric agent > DG01568  MAO inhibitor > DG01512  Monoamine oxidase B inhibitor
- Target-based classification of drugs > Enzymes > Oxidoreductases (EC1) > Amine oxidases > MAOB

## Cross-references
- CAS: 120635-25-8
- PubChem: 17397822
- LigandBox: D03733
- NIKKAJI: J528.254C
